A lipid-related gene of Rattus norvegicus (LIPID MAPS Proteome Database).

EC Number: 3.1.4.39
Summary: may regulate oligodendrocyte cell-extracellular matrix adhesive interactions during myelination [RGD, Feb 2006]
Catalytic Activity: 1-alkyl-sn-glycero-3-phosphoethanolamine + H(2)O = 1-alkyl-sn-glycerol 3-phosphate + ethanolamine
Cofactor: Name=Ca(2+); Xref=ChEBI:CHEBI:29108; Evidence= ; Note=Binds 1 Ca(2+) ion per subunit. ;
Cofactor: Name=Zn(2+); Xref=ChEBI:CHEBI:29105; Evidence= ; Note=Binds 2 Zn(2+) ions per subunit. ;
Enzyme Regulation: Inhibited by lysophosphatidic acid (LPA) and sphingosine-1-phosphate (S1P). Inhibited by EDTA and EGTA (By similarity)
Function: Hydrolyzes lysophospholipids to produce lysophosphatidic acid (LPA) in extracellular fluids. Major substrate is lysophosphatidylcholine. Also can act on sphingosylphosphphorylcholine producing sphingosine-1-phosphate, a modulator of cell motility. Can hydrolyze, in vitro, bis-pNPP, to some extent pNP-TMP, and barely ATP. Involved in several motility- related processes such as angiogenesis and neurite outgrowth. Acts as an angiogenic factor by stimulating migration of smooth muscle cells and microtubule formation. Stimulates migration of melanoma cells, probably via a pertussis toxin-sensitive G protein. May have a role in induction of parturition. Possible involvement in cell proliferation and adipose tissue development. Tumor cell motility-stimulating factor. {ECO:0000269 PubMed:12119361, ECO:0000269 PubMed:15985467}.
Ptm: N-glycosylation, but not furin-cleavage, plays a critical role on secretion and on lysoPLD activity
Similarity: Belongs to the nucleotide pyrophosphatase/phosphodiesterase family
Similarity: Contains 2 SMB (somatomedin-B) domains
Subcellular Location: Secreted {ECO:0000269 PubMed:12119361, ECO:0000269 PubMed:12633853, ECO:0000269 PubMed:15985467, ECO:0000269 PubMed:16436050, ECO:0000269 PubMed:21240271}. Note=Secreted by most body fluids including serum and CSF. Also by adipocytes and numerous cancer cells.
Tissue Specificity: Abundantly expressed in cerebrum and cerebellum. Localized in secretory epithelial cells in the brain and the eye including choroid plexus epithelial cells, ciliary epithelial cells, iris pigment epithelial cells, and retinal pigment cells. {ECO:0000269 PubMed:16436050, ECO:0000269 PubMed:7961762}.
KEGG pathways: Ether lipid metabolism
GO function: alkylglycerophosphoethanolamine phosphodiesterase activity (IEA); calcium ion binding (IDA); lysophospholipase activity (IDA); nucleic acid binding (IEA); polysaccharide binding (IEA); scavenger receptor activity (IEA); zinc ion binding (IDA)
GO process: chemotaxis (IEA); immune response (IEA); phosphatidylcholine catabolic process (IDA)
GO component: extracellular space (IDA)
Domains: Alkaline phosphatase-like, alpha/beta/alpha; Alkaline-phosphatase-like, core domain; DNA/RNA_non-sp_Endonuclease; Ectonucleotide pyrophosphatase/phosphodiesterase family; Extracellular_endonuc_su_A; Somatomedin B domain; Somatomedin_B_chordata; Type I phosphodiesterase/nucleotide pyrophosphatase/phosphate transferase

The entry described above is Enpp2, ectonucleotide pyrophosphatase/phosphodiesterase 2 (Rattus norvegicus).